Mittler1998_HIV1_interactingTargetCells (BioModels MODEL1006230055)

Publication: PMID 9780612

This a model from the article:
Influence of delayed viral production on viral dynamics in HIV-1 infected patients.
Mittler JE, Sulzer B, Neumann AU, Perelson AS. Math Biosci 1998 Sep;152(2):143-63 9780612 ,
Abstract:
We present and analyze a model for the interaction of human immunodeficiency virus type 1 (HIV-1) with target cells that includes a time delay between initial infection and the formation of productively infected cells. Assuming that the variation among cells with respect to this 'intracellular' delay can be approximated by a gamma distribution, a high flexible distribution that can mimic a variety of biologically plausible delays, we provide analytical solutions for the expected decline in plasma virus concentration after the initiation of antiretroviral therapy with one or more protease inhibitors. We then use the model to investigate whether the parameters that characterize viral dynamics can be identified from biological data. Using non-linear least-squares regression to fit the model to simulated data in which the delays conform to a gamma distribution, we show that good estimates for free viral clearance rates, infected cell death rates, and parameters characterizing the gamma distribution can be obtained. For simulated data sets in which the delays were generated using other biologically plausible distributions, reasonably good estimates for viral clearance rates, infected cell death rates, and mean delay times can be obtained using the gamma-delay model. For simulated data sets that include added simulated noise, viral clearance rate estimates are not as reliable. If the mean intracellular delay is known, however, we show that reasonable estimates for the viral clearance rate can be obtained by taking the harmonic mean of viral clearance rate estimates from a group of patients. These results demonstrate that it is possible to incorporate distributed intracellular delays into existing models for HIV dynamics and to use these refined models to estimate the half-life of free virus from data on the decline in HIV-1 RNA following treatment.
This model was taken from the CellML repository and automatically converted to SBML.
The original model was: Mittler JE, Sulzer B, Neumann AU, Perelson AS. (1998) - version=1.0
The original CellML model was created by:
Catherine Lloyd
The University of Auckland


Rules and equations
- d(I)/dt = k_ * T * E4 - delta * I
- d(VI)/dt = (1 - h) * p * I - c * VI
- d(VNI)/dt = h * p * I - c * VNI
- d(E1)/dt = (VI - E1) / b_
- d(E2)/dt = (E1 - E2) / b_
- d(E3)/dt = (E2 - E3) / b_
- d(E4)/dt = (E3 - E4) / b_
- T = c * delta / (k * p)
- I_0 = c / p * VI_0
- V = VI + VNI
- h = {0 if time < tau_p; otherwise 1}
- b_ = b / (1 + m * b)
- k_ = k / (1 + m * b)^n

Parameters
I = 0.1; VI = 200000; VI_0 = 200000; VNI = 0; E1 = 0; E2 = 0; E3 = 0; E4 = 0; tau_p = 0; c = 3; delta = 0.5; p = 774
k = 2.4e-05; b = 0.25; m = 0.01; n = 4